Pathway figure: RNA-binding proteins mechanisms of post-transcriptional regulation
Paper: Targeting RNA binding proteins with small-molecule inhibitors: Advances, challenges, and therapeutic opportunities. Yuning Shi, et al. Acta Pharm Sin B. 2026 Mar;16(3). PMC13031079, F7
Text mining of the figure suggests these Homo sapiens genes: DROSHA, METTL3, ALKBH5, NONO, PTBP1, RBM39, LIN28B, EWSR1, LIN28A, EIF4E, AGO2

Caption: RNA-binding proteins mechanisms of post-transcriptional regulation. Gene expression begins with the transcription of DNA into pre-mRNA, followed by multiple RNA processing steps, many of which occur concurrently with transcription. In parallel, primary transcripts encoding microRNAs (miRNAs) undergo a separate pathway. The figure describes the RBPs involved in five processes during post-transcriptional RNA, each of which is regulated by related small molecules
